3-Hydroxyaminophenol (cpd10301) in ModelSEED biochemistry

formula C6H7NO2, charge 0, mass 125.0; SMILES ONc1cccc(O)c1; InChIKey NAKOPKHXTPVJIZ-UHFFFAOYSA-N

Synonyms: 3-(hydroxyamino)phenol; 3-Hydroxylaminophenol

KEGG C14602; MetaCyc 3-HYDROXYAMINOPHENOL; ChEBI 50446

Formed in:
- 2 NADH + 2 H+ + 3-Nitrophenol => H2O + 2 NAD + 3-Hydroxyaminophenol (rxn16148, EC 1.7.1.-)
Consumed in:
- 3-Hydroxyaminophenol <=> Aminohydroquinone (rxn04795, EC 5.4.4.3)
- 3-Hydroxyaminophenol <=> 4-Aminocatechol (rxn16144, EC 5.4.4.3)